Pathway figure: G Protein-Coupled Receptor Kinase 2 as Novel Therapeutic Target in Fibrotic Diseases
Paper: G Protein-Coupled Receptor Kinase 2 as Novel Therapeutic Target in Fibrotic Diseases. Nan Li, et al. Front Immunol. 2021;12:822345. PMC8801426, F2
Candidate Homo sapiens genes, from OCR of the figure and alias matching: GRK2, STAT1, IFNAR2, IRF1, AVP

Caption: GRK2 plays a diverse role in fibrosis-associated pathways. The phosphorylation of GRK2 by different kinases (PKA) also modifies kinase activity and substrate selection. GRK2 can regulate many downstream molecules and participates in the multiple signaling pathways. It not only activates PI3K/Akt, but also inhibits Akt/eNOS pathway to lower NO production. Activation of ERK1/2 pathway contributes to apoptosis. GRK2 promotes ERK1/2 phosphorylation, while ERK1/2 inhibits GRK2 phosphorylation. GRK2 and NF-κB can advance their activation through each other. Meanwhile, GRK2 inhibits Epac1/Rap1 pathway and inhibits the release of inflammatory cytokines. However, GRK2 promotes the phosphorylation of STAT1/3, which promotes the accumulation of inflammatory cytokines and contributes to the occurrence and development of fibrotic diseases.
